A compound

## Properties
  Formula: C19H10O2
  Exact mass: 270.0681
  Mol weight: 270.28

## Reactions
  cis-4-(8-Hydroxypyren-7-yl)-2-oxobut-3-enoate <=> this compound + Formate (R09185, EC 4.1.3.-)

## Pathways
  Polycyclic aromatic hydrocarbon degradation (map00624)
  Microbial metabolism in diverse environments (map01120)

Name of this compound: 10-Oxabenzo[def]chrysen-9-one
KEGG compound C18281
Also called: 9H-Pyreno[1,2-b]pyran-9-one

## Cross-references
  PubChem: 103061463
  ChEBI: 81632
